A biochemical reaction

## Equation
Neomycin C + 2-Oxoglutarate <=> 6'''-Deamino-6'''-oxoneomycin C + L-Glutamate

## Compounds
* L-Glutamate (C00025, C5H9NO4)
* 2-Oxoglutarate (C00026, C5H6O5)
* Neomycin C (C15652, C23H46N6O13)
* 6'''-Deamino-6'''-oxoneomycin C (C17589, C23H43N5O14)

## Substrate-product pairs
* L-Glutamate / 2-Oxoglutarate (RC00006)
* Neomycin C / 6'''-Deamino-6'''-oxoneomycin C (RC02401)

## Pathways
* Neomycin, kanamycin and gentamicin biosynthesis (map00524)
* Biosynthesis of secondary metabolites (map01110)

Name of this reaction: 2-oxoglutarate:neomycin-C aminotransferase
KEGG reaction R08903

## Enzymes
* neomycin C transaminase (EC 2.6.1.95)

## Orthologs
* neamine transaminase / neomycin C transaminase (neoN, K20567)

## Cross-references
* RHEA: 33962
